Pathway figure: In silico and in vitro studies of the reduction of unsaturated A,B bonds of trans-2-hexenedioic acid and 6-amino-trans-2-hexenoic acid – Important steps towards biobased production of adipic acid
Paper: In silico and in vitro studies of the reduction of unsaturated α,β bonds of trans-2-hexenedioic acid and 6-amino-trans-2-hexenoic acid – Important steps towards biobased production of adipic acid. Emma Karlsson, et al. PLoS One. 2018;13(2):e0193503. PMC5825115, F2

Caption: Our alternative pathway. Different types of enzymatic reactions are shown in different colors: removal of NH2 from α-carbon (yellow), reduction of unsaturated α,β bond (pink), removal of the terminal NH2 (green), and oxidation of aldehyde to carboxylic acid (blue). The enzymatic reactions targeted in this study are encircled. The reaction numbers according to the Kyoto Encyclopedia of Genes and Genomes are given for known reactions. The E.C. numbers according to the Braunschweig Enzyme Database are given for known enzymes. akg = alpha-ketoglutaric acid, Glu-L = L- glutamic acid.
